Reaction: dimethylallyl phosphate + H(+) + phosphate = dimethylallyl diphosphate + H2O
Mass and charge balanced.
Compounds:
- dimethylallyl phosphate (MNXM101100; chebi:88052), C5H9O4P, charge -2, SMILES CC(C)=CCOP(=O)([O-])[O-]
- H(+) (MNXM1; mnx:PROTON), H, charge 1, SMILES [H+]
- phosphate (MNXM9; chebi:43474), HO4P, charge -2, SMILES [H]OP(=O)([O-])[O-]
- dimethylallyl diphosphate (MNXM132; chebi:57623), C5H9O7P2, charge -3, SMILES CC(C)=CCOP(=O)([O-])OP(=O)([O-])[O-]
- H2O (WATER; mnx:WATER), H2O, charge 0, SMILES [H]O[H]

The same reaction in each source database:
- KEGG: Dimethylallyl diphosphate + H2O <=> Dimethylallyl phosphate + Orthophosphate
- MetaCyc: prenyl diphosphate + H2O => prenyl phosphate + phosphate + H+
- Rhea: dimethylallyl diphosphate + H2O = dimethylallyl phosphate + phosphate + H(+)

Names: prenyl diphosphate diphosphate phosphohydrolase; prenyl-diphosphate phosphatase
EC numbers: 3.6.1.-; 3.6.1.76 (prenyl-diphosphate phosphatase)
Source identifiers: KEGG R12896, MetaCyc RXN0-7309, Rhea 70507
MetaNetX MNXR165250
